Subunit: RLN2
Organism: Homo sapiens

Complexes listed under this subunit:
RLN2 x2 [PDB; PDB:6rlx, PDB:2mv1]